Relations of Homo sapiens DIABLO in Comparative Toxicogenomics Database, through Pathway Commons
Pathway Commons computed the links between genes from records about chemicals. Many just mean that two genes share a chemical or a treatment in the cited papers.

DIABLO changes the state of CASP3 [PMID 11230124, 11257231, 15650747, 20045437, 31699976]; PARP1 [PMID 31699976]; PTK2 [PMID 20045437].
DIABLO controls expression of XIAP [PMID 31699976].
DIABLO has its expression controlled by DDIT3 [PMID 31699976]; NOG [PMID 27188386]; TNFSF10 [PMID 12902978].
DIABLO has its state changed by AQP7 [PMID 11972053, 32406909]; AQP9 [PMID 11972053, 19341753, 32406909]; AS3MT [PMID 28537708, 32406909]; CTSL [PMID 23968587, 32406909]; GSTO1 [PMID 16930657, 32406909]; PNP [PMID 12928150, 19248796, 32406909]; SLCO1B1 [PMID 16479312, 32406909].
DIABLO is affected by (-)-epigallocatechin 3-gallate [PMID 16115949]; 2,2',4,4'-Tetrabromodiphenyl ether [PMID 27589474]; 2-methylcholine [PMID 21179406]; 4,4'-sulfonyldiphenol [PMID 31945527]; 5-fluorouracil [PMID 16557594]; 6-bromoindirubin-3'-oxime [PMID 17991738]; Arsenic Trioxide [PMID 27430728]; Bisphenol A diglycidyl ether [PMID 12788809]; Bisphenol B [PMID 34186270]; Butylparaben [PMID 24481588]; CH-223191 [PMID 28655636]; Dasatinib [PMID 20664932]; Delta(9)-tetrahydrocannabinol [PMID 29691375]; Diallyl sulfide [PMID 17647244]; Echinocystic acid [PMID 15863893]; Glucose [PMID 33962019]; LGK974 [PMID 30205152]; N(alpha)-methyl-L-tryptophan [PMID 31054353]; N-benzyloxycarbonyl-L-leucyl-L-leucyl-L-leucinal [PMID 31699976]; Resveratrol [PMID 14749477, 17636462]; T-2 toxin [PMID 34581912]; Vincristine [PMID 23649840]; Vitamin E [PMID 15566391, 16054126]; acetylsalicylic acid [PMID 15976387]; adenosine [PMID 20063052].
DIABLO is affected by all-trans-retinoic acid [PMID 17701358, 18098270, 20349282]; alvocidib [PMID 12231544, 12517783, 15039284, 15634644]; aristolochic acid A [PMID 33212167]; arsenite(3-) [PMID 32406909]; bendamustine [PMID 12948851]; bisphenol A [PMID 25047013, 29275510, 33376534, 37567409]; bortezomib [PMID 12893773, 12902978, 14555532, 15039284, 15070698, 16024631 and 2 more]; cadmium atom [PMID 35301059]; cannabidiol [PMID 27714895, 30096889, 31699976]; cerivastatin [PMID 15705602]; chromium(6+) [PMID 16166740]; chrysazin [PMID 21126053]; cinnamaldehyde [PMID 15566391]; cladribine [PMID 12948851]; corosolic acid [PMID 28506699]; curcumin [PMID 23555722, 27430728]; cylindrospermopsin [PMID 23726867]; desferrioxamine B [PMID 33962019]; dexamethasone [PMID 12855565, 16166312]; diallyl disulfide [PMID 17647244]; diepoxybutane [PMID 29792945]; dioscin [PMID 29990575]; dioxygen; dipyridamole [PMID 20063052]; dorsomorphin [PMID 27188386].
DIABLO is affected by doxorubicin [PMID 17521628, 33507000]; entinostat [PMID 15059916]; epichlorohydrin [PMID 29792945]; fumonisin B1 [PMID 25800559]; hydrogen peroxide [PMID 21179406]; imatinib methanesulfonate [PMID 12231544]; ivermectin [PMID 32959892]; melatonin [PMID 33507000, 33962019]; mono(2-ethylhexyl) phthalate [PMID 24706461]; morin [PMID 28689916]; nitric oxide [PMID 15126337]; ochratoxin A [PMID 17316727]; oleanolic acid [PMID 37345903]; paclitaxel [PMID 14749477, 17701358, 18098270]; paracetamol [PMID 25704631, 33387578]; paraquat [PMID 30205152, 33383311]; perfluorooctanoic acid [PMID 26879310]; phenethyl isothiocyanate [PMID 16054126]; propylparaben [PMID 24481588]; pterostilbene [PMID 22450950, 22572619]; pyrroloquinoline quinone [PMID 26276080]; quercetin [PMID 20596804, 21138867, 23918355]; rotenone [PMID 26276080]; seliciclib [PMID 16275999]; simvastatin [PMID 20045437].
DIABLO is affected by sirolimus [PMID 15767555]; sorafenib [PMID 17909059, 17991738]; spermine [PMID 16151648]; thapsigargin [PMID 15339911, 22378314]; trichostatin A [PMID 24935251, 26272509, 27188386]; tunicamycin [PMID 22378314]; valproic acid [PMID 25979313]; vorinostat [PMID 12893773]; zoledronic acid [PMID 20349282].
DIABLO is in a complex with G3BP1; XIAP.